Target: AMMECR1
Organism: Homo sapiens
Identifier: Q9Y4X0
Protein name: Nuclear protein AMMECR1

Regulation collected from pathway and interaction resources:
1. MYC (Myc proto-oncogene protein) activates AMMECR1 [SPIKE; PMID 17093053]
2. AR (Androgen receptor) regulates transcription of AMMECR1 [HTRIdb; PMID 20610535]
3. Binding partners, no direction known: CALCOCO2 [HuRI, IntAct; PMID 25416956, 31515488]; EFEMP2 [HINT, HuRI; PMID 26871637]

Intercellular roles and location: intracellular